phosphopantothenate-cysteine ligase (CAB2, UniProt P40506)

Organism: Saccharomyces cerevisiae S288C
EC: 6.3.2.5

Function:
Catalyzes the first step in the biosynthesis of coenzyme A from vitamin B5, where cysteine is conjugated to 4'-phosphopantothenate to form 4-phosphopantothenoylcysteine.

Reactions catalysed:
D-4'-Phosphopantothenate + Cytidine triphosphate + L-Cysteine => Cytidine monophosphate + Pyrophosphate + Hydrogen Ion + 4'-Phosphopantothenoylcysteine